Relations of Homo sapiens Protein N6,N6,N6-trimethyl-L-lysine in Recon X, through Pathway Commons
The pairs below are inferred automatically from reactions and complexes. Any citations are for those, not for the pair itself.

Protein N6,N6,N6-trimethyl-L-lysine is produced from Protein N6,N6-dimethyl-L-lysine [PMID 14765126]; S-adenosyl-L-methionine [PMID 14765126].
Protein N6,N6,N6-trimethyl-L-lysine is used to produce N(6),N(6),N(6)-trimethyl-L-lysine.